Regulator: HDAC1 (histone deacetylase 1) (part 1 of 2)
Species: Homo sapiens
Database: CollecTRI2
Regulator class: transcription cofactor
Content: signed links from curated resources and from text mining of abstracts (ExTRI2); counts in brackets are statements of an increase or a decrease

Activated targets (102):
- ABCD2 (ATP binding cassette subfamily D member 2): ExTRI2; PMID 15809314
- ACP5 (acid phosphatase 5, tartrate resistant): ExTRI2; PMID 31054509
- ACTA2 (actin alpha 2, smooth muscle): ExTRI2; PMID 35760306
- AGT (angiotensinogen): ExTRI2 (2 up, 0 down); PMID 37244179
- ALOX5 (arachidonate 5-lipoxygenase): ExTRI2; PMID 21883892
- AQP5 (aquaporin 5): ExTRI2; PMID 25847253
- ATM (ATM serine/threonine kinase): ExTRI2; PMID 23939379
- BAK1 (BCL2 antagonist/killer 1): ExTRI2; PMID 16204956
- BCL2 (BCL2 apoptosis regulator): ExTRI2 (3 up, 5 down); PMID 24249678, 26035691, 33505958, 24589606
- BIRC3 (baculoviral IAP repeat containing 3): ExTRI2, TRRUST; PMID 17000776, 16291753
- CASP1 (caspase 1): ExTRI2 (2 up, 0 down); PMID 35958929
- CASP3 (caspase 3): ExTRI2 (2 up, 1 down); PMID 28624794, 29277783, 24589606
- CCR6 (C-C motif chemokine receptor 6): ExTRI2; PMID 31883829
- CDK2 (cyclin dependent kinase 2): ExTRI2 (2 up, 0 down); PMID 35835332, 22496786
- CDK4 (cyclin dependent kinase 4): ExTRI2, GOA (3 up, 0 down); PMID 28867608
- CFLAR (CASP8 and FADD like apoptosis regulator): ExTRI2; PMID 25477070, 20203265
- CHD4 (chromodomain helicase DNA binding protein 4): ExTRI2; PMID 33994851
- CHEK1 (checkpoint kinase 1): ExTRI2; PMID 28030834
- COIL (coilin): ExTRI2; PMID 28337219
- CSF1 (colony stimulating factor 1): ExTRI2 (2 up, 0 down); PMID 19906951
- CTNNAL1 (catenin alpha like 1): ExTRI2; PMID 32313225, 33298895
- CX3CL1 (C-X3-C motif chemokine ligand 1): ExTRI2; PMID 37968706
- CXCR2 (C-X-C motif chemokine receptor 2): ExTRI2; PMID 33324547
- CYBB (cytochrome b-245 beta chain): ExTRI2; PMID 28683591
- CYP3A4 (cytochrome P450 family 3 subfamily A member 4): ExTRI2, TRRUST (4 up, 0 down); PMID 21996064
- DBF4 (DBF4-CDC7 kinase regulatory subunit): ExTRI2; PMID 36161938
- DBH (dopamine beta-hydroxylase): ExTRI2; PMID 14512028
- DEFB1 (defensin beta 1): ExTRI2, TRRUST; PMID 23185513
- DLGAP3 (DLG associated protein 3): ExTRI2; PMID 27668390
- DMAP1 (DNA methyltransferase 1 associated protein 1): ExTRI2; PMID 17371848
- DNMT1 (DNA methyltransferase 1): ExTRI2, TRRUST, SIGNOR (3 up, 4 down); PMID 23242655, 33596966, 21045206, 18505931, 19769942
- DPYD (dihydropyrimidine dehydrogenase): ExTRI2; PMID 32546724
- E2F5 (E2F transcription factor 5): ExTRI2; PMID 11319226
- EDN1 (endothelin 1): ExTRI2; PMID 33790607, 23208497
- EDNRB (endothelin receptor type B): ExTRI2; PMID 33356953
- EZH2 (enhancer of zeste 2 polycomb repressive complex 2 subunit): ExTRI2; PMID 32712736
- FBXO32 (F-box protein 32): ExTRI2 (3 up, 0 down); PMID 31311969, 24463822
- FGF1 (fibroblast growth factor 1): ExTRI2; PMID 33398720
- FTO (FTO alpha-ketoglutarate dependent dioxygenase): ExTRI2; PMID 37795886
- GAPDH (glyceraldehyde-3-phosphate dehydrogenase): ExTRI2; PMID 25606026
- GATA1 (GATA binding protein 1): ExTRI2; PMID 34450641
- GBP2 (guanylate binding protein 2): ExTRI2; PMID 16940178
- GFAP (glial fibrillary acidic protein): ExTRI2; PMID 36604795
- GJA1 (gap junction protein alpha 1): ExTRI2; PMID 16940178
- GRIN2B (glutamate ionotropic receptor NMDA type subunit 2B): ExTRI2, TRRUST (2 up, 0 down); PMID 19081374
- GYS2 (glycogen synthase 2): ExTRI2; PMID 30584071
- HDAC7 (histone deacetylase 7): ExTRI2; PMID 31375747
- HMGB1 (high mobility group box 1): ExTRI2; PMID 35285407, 20937823
- ICAM1 (intercellular adhesion molecule 1): TRRUST; PMID 12490396
- ID1 (inhibitor of DNA binding 1): ExTRI2 (2 up, 1 down); PMID 12574125, 11896613, 18211287
- IL13 (interleukin 13): ExTRI2; PMID 12932361
- IL17A (interleukin 17A): ExTRI2; PMID 31883829, 30009847
- IRF1 (interferon regulatory factor 1): ExTRI2 (2 up, 0 down); PMID 33550188, 16940178
- IRF4 (interferon regulatory factor 4): ExTRI2 (4 up, 0 down); PMID 36129197, 36685499
- KCNH2 (potassium voltage-gated channel subfamily H member 2): ExTRI2 (2 up, 0 down); PMID 35840042
- LAMB3 (laminin subunit beta 3): ExTRI2; PMID 32313225, 33298895
- LEF1 (lymphoid enhancer binding factor 1): ExTRI2; PMID 27903773
- LIMK1 (LIM domain kinase 1): ExTRI2; PMID 26035691
- LMO2 (LIM domain only 2): ExTRI2; PMID 19864643
- MAT2A (methionine adenosyltransferase 2A): ExTRI2; PMID 21460102
- MBD1 (methyl-CpG binding domain protein 1): ExTRI2; PMID 10648624
- MEF2C (myocyte enhancer factor 2C): ExTRI2; PMID 25763715
- MKI67 (marker of proliferation Ki-67): ExTRI2; PMID 23744762
- MMP14 (matrix metallopeptidase 14): ExTRI2; PMID 27669993
- MMP2 (matrix metallopeptidase 2): ExTRI2 (6 up, 2 down); PMID 26035691, 31168029, 34465322, 23208497, 37745794, 27714131, 29285138, 32382986
- MMP3 (matrix metallopeptidase 3): ExTRI2; PMID 28596772
- MTOR (mechanistic target of rapamycin kinase): ExTRI2; PMID 27048565
- NLRP1 (NLR family pyrin domain containing 1): ExTRI2; PMID 31754335
- NOX1 (NADPH oxidase 1): ExTRI2; PMID 34667186
- NOX4 (NADPH oxidase 4): ExTRI2 (2 up, 0 down); PMID 35443136, 28683591
- NR3C1 (nuclear receptor subfamily 3 group C member 1): ExTRI2 (2 up, 0 down); PMID 28928236, 21127047
- NRF1 (nuclear respiratory factor 1): ExTRI2; PMID 37266748
- OCLN (occludin): ExTRI2; PMID 37745794
- OGG1 (8-oxoguanine DNA glycosylase): ExTRI2; PMID 32424276
- PCK2 (phosphoenolpyruvate carboxykinase 2, mitochondrial): ExTRI2; PMID 21108932
- PGGT1B (protein geranylgeranyltransferase type I subunit beta): ExTRI2 (3 up, 0 down); PMID 28481295
- PIM2 (Pim-2 proto-oncogene, serine/threonine kinase): ExTRI2 (2 up, 0 down); PMID 36129197
- PITX2 (paired like homeodomain 2): ExTRI2; PMID 12464179
- PPP2CA (protein phosphatase 2 catalytic subunit alpha): ExTRI2 (2 up, 0 down); PMID 21420382
- PRB2 (proline rich protein BstNI subfamily 2): ExTRI2; PMID 15077161
- PTGDR (prostaglandin D2 receptor): ExTRI2; PMID 22496786
- PTGS2 (prostaglandin-endoperoxide synthase 2): ExTRI2, TRRUST (4 up, 1 down); PMID 17395887, 26176076, 24040391, 14630807, 30642670, 20200406
- PTTG1 (PTTG1 regulator of sister chromatid separation, securin): ExTRI2; PMID 33181265
- RAD51 (RAD51 recombinase): ExTRI2; PMID 28030834, 37306047
- RHOA (ras homolog family member A): ExTRI2 (2 up, 1 down); PMID 26035691, 30872677, 28481295
- ROBO4 (roundabout guidance receptor 4): ExTRI2; PMID 33955828
- RRM2B (ribonucleotide reductase regulatory TP53 inducible subunit M2B): ExTRI2; PMID 23939379
- RSAD2 (radical S-adenosyl methionine domain containing 2): ExTRI2; PMID 26912629
- SERPINE1 (serpin family E member 1): ExTRI2 (2 up, 0 down); PMID 28944862, 20200406, 32382986
- SHC1 (SHC adaptor protein 1): ExTRI2 (2 up, 0 down); PMID 34184948
- SOX10 (SRY-box transcription factor 10): ExTRI2; PMID 35420781
- SOX4 (SRY-box transcription factor 4): ExTRI2; PMID 26291311
- SRC (SRC proto-oncogene, non-receptor tyrosine kinase): ExTRI2; PMID 27990641
- TGFB1 (transforming growth factor beta 1): ExTRI2 (2 up, 0 down); PMID 37022596, 29285138
- TIMP2 (TIMP metallopeptidase inhibitor 2): ExTRI2 (2 up, 0 down); PMID 34465322
- TJP1 (tight junction protein 1): ExTRI2, TRRUST (2 up, 3 down); PMID 20580679, 26770362, 37745794
- TPX2 (TPX2 microtubule nucleation factor): ExTRI2; PMID 35395834
- TRIM63 (tripartite motif containing 63): ExTRI2 (2 up, 0 down); PMID 31311969
- TWIST1 (twist family bHLH transcription factor 1): ExTRI2; PMID 28624794, 29369542
- UGT1A1 (UDP glucuronosyltransferase family 1 member A1): ExTRI2; PMID 31028173
- VIM (vimentin): ExTRI2 (11 up, 2 down); PMID 31289505, 31861435, 17663720, 27353169, 35760306, 37121053, 26770362, 24424621
- VWF (von Willebrand factor): ExTRI2; PMID 17599060

Repressed targets (452):
- ABCA4: ExTRI2; PMID 32119867
- ABCB1: ExTRI2, TRRUST, SIGNOR (2 up, 5 down); PMID 19435809, 20037778, 11865062
- ABCC2: ExTRI2 (0 up, 3 down); PMID 28524836, 22154511
- ABCG2: ExTRI2 (0 up, 2 down); PMID 16954373, 18382425, 18234970
- ACAN: ExTRI2; PMID 19561124
- ACSM2A: ExTRI2; PMID 36191460
- ACTA1: ExTRI2 (0 up, 2 down); PMID 32324261
- ADAM10: GOA; PMID 30599067
- ADCY1: ExTRI2; PMID 32663574
- ADH1A: ExTRI2 (0 up, 3 down); PMID 34477002, 31637215
- ADH1B: ExTRI2; PMID 36191460
- AFP (alpha fetoprotein): ExTRI2; PMID 15743813
- AIFM1: ExTRI2; PMID 19339613, 30421914
- AKAP12: ExTRI2 (0 up, 2 down); PMID 17626016, 20568114
- AKT1: ExTRI2 (2 up, 1 down); PMID 36566195, 29782850, 31572012
- ALDH1A1: ExTRI2; PMID 31665232
- ALDH2 (aldehyde dehydrogenase 2 family member): ExTRI2 (0 up, 2 down); PMID 31637215
- ALOX12: ExTRI2; PMID 16478997
- ALOX15: ExTRI2, TRRUST (1 up, 2 down); PMID 19198625, 35721535
- ALPI: ExTRI2; PMID 10455897
- ANPEP: ExTRI2; PMID 23888688
- ANXA10: ExTRI2; PMID 37041757
- ANXA3: ExTRI2 (0 up, 4 down); PMID 30913399
- APAF1: ExTRI2; PMID 26851285
- API5: ExTRI2; PMID 34385547
- AR: ExTRI2, TRRUST (0 up, 5 down); PMID 11971970, 15919722, 11994312, 29555975, 18245227, 11604220, 15640443, 35242644
- ATF3: ExTRI2 (1 up, 2 down); PMID 27260954, 37268198
- ATF4: ExTRI2 (1 up, 2 down); PMID 38229308, 26797758
- ATG3: ExTRI2; PMID 30913399
- ATG5: ExTRI2; PMID 30913399
- ATP6AP2: ExTRI2; PMID 25463323
- AURKA: ExTRI2 (0 up, 6 down); PMID 28884479
- AXIN1: ExTRI2; PMID 23110995
- AXIN2: ExTRI2; PMID 23208497, 27144473
- BACE1: ExTRI2; PMID 25779965
- BACH2: ExTRI2; PMID 36685499
- BAMBI: ExTRI2, TRRUST (0 up, 4 down); PMID 24448807
- BANP: ExTRI2; PMID 33082288
- BAX: ExTRI2 (1 up, 3 down); PMID 28624794, 15520174, 16982778, 18034190, 19505426
- BBC3: ExTRI2; PMID 34239363, 32768576
- BCL2A1: ExTRI2, TRRUST (1 up, 1 down); PMID 17000776, 19561124
- BCL2L1: ExTRI2 (0 up, 2 down); PMID 26593250, 32396934
- BCL2L11: ExTRI2; PMID 28624794
- BCL6: ExTRI2; PMID 32191636, 26627845
- BDNF: ExTRI2 (2 up, 4 down); PMID 27534825, 25020123, 27260837, 17925795, 24588943, 28557378
- BGLAP: ExTRI2 (1 up, 1 down); PMID 23092676, 16728531, 18410224, 26179215
- BMF: ExTRI2 (0 up, 2 down); PMID 15947789, 23629966
- BMP2: ExTRI2; PMID 22984607, 24190971
- BMP7 (bone morphogenetic protein 7): ExTRI2 (0 up, 3 down); PMID 35760306
- BNIP3: ExTRI2 (0 up, 7 down); PMID 17082476, 21293853
- BOLA3: ExTRI2; PMID 30759996
- BRCA1 (BRCA1 DNA repair associated): ExTRI2 (1 up, 3 down); PMID 19943104, 28030834, 35452995, 21102443, 30414852, 21496237, 16489025
- BRCA2: TRRUST; PMID 18765668
- CACNA1G: ExTRI2; PMID 32663574
- CANX: ExTRI2; PMID 31422285
- CASZ1: ExTRI2; PMID 32712736
- CAT: ExTRI2; PMID 34572113
- CCL2: ExTRI2 (1 up, 3 down); PMID 20579762, 31737059, 25606026, 32895486
- CCL5: ExTRI2; PMID 32098780
- CCN2: ExTRI2; PMID 33398720
- CCNA2: ExTRI2 (1 up, 3 down); PMID 15077161, 9823308, 20049841
- CCNB1: ExTRI2; PMID 22036763
- CCND1: ExTRI2, TRRUST (6 up, 19 down); PMID 20049841, 20821348, 31861435, 25063234, 21947322, 27333946, 18239461, 17668048 and 19 more
- CCND2: ExTRI2, TRRUST (0 up, 2 down); PMID 11511535
- CCND3: ExTRI2 (1 up, 1 down); PMID 24658119, 35178126
- CD1D (CD1d molecule): ExTRI2, TRRUST (0 up, 2 down); PMID 22419072, 20363964
- CD200R1: ExTRI2 (0 up, 2 down); PMID 22776069
- CD40: ExTRI2; PMID 20006573
- CD44: ExTRI2, TRRUST (1 up, 1 down); PMID 18372343, 26035691
- CD70: ExTRI2; PMID 20223637
- CD82: ExTRI2, TRRUST (0 up, 2 down); PMID 19182791
- CD86: ExTRI2; PMID 32572241, 29313809
- CDC25A: ExTRI2 (2 up, 4 down); PMID 10969803, 9858615, 19633359, 11752153
- CDC25C: ExTRI2; PMID 16807237
- CDH1: ExTRI2, TRRUST (4 up, 33 down); PMID 18794357, 19182791, 20580679, 21184735, 21685935, 24424621, 37815456, 36647029 and 25 more
- CDK1: ExTRI2; PMID 30421914, 16807237
- CDKN1A: ExTRI2, TRRUST (10 up, 45 down); PMID 12665570, 15130752, 18210215, 19182791, 16287849, 17172847, 31861435, 23866964 and 61 more
- CDKN1B: ExTRI2 (0 up, 7 down); PMID 23866964, 30322885, 28791750, 34523154, 22496786, 34531000, 31396588, 28716899 and 1 more
- CDKN1C (cyclin dependent kinase inhibitor 1C): ExTRI2 (0 up, 2 down); PMID 28791750, 21465537
- CDKN2A: ExTRI2, TRRUST (0 up, 3 down); PMID 23455154, 19531758, 19561196, 15361834, 21496237, 23023523
- CDKN2B: ExTRI2; PMID 28791750, 17316622
- CDKN2C: ExTRI2; PMID 28791750
- CDKN2D: ExTRI2; PMID 28716899
- CEBPA: ExTRI2, TFactS, SIGNOR (4 up, 20 down); PMID 16431920, 21521687, 18622014, 25240053, 12727880, 25203139, 23456364, 19029947 and 3 more
- CEBPB: ExTRI2; PMID 22776069, 23456364, 25203139
- CEBPD: ExTRI2 (0 up, 2 down); PMID 23525087, 17910034
- CERS1: ExTRI2 (0 up, 2 down); PMID 22180294
- CFTR: ExTRI2; PMID 10075672
- CHUK: ExTRI2; PMID 35188360
- CIITA: ExTRI2 (0 up, 4 down); PMID 35433496, 23789844, 12697811
- CLC: ExTRI2; PMID 19407817
- CLCA2: ExTRI2 (0 up, 2 down); PMID 34869368
- CLDN11: ExTRI2; PMID 17226765
- CLDN5: ExTRI2 (0 up, 2 down); PMID 34264338, 31974313, 33106900
- CLDN7: ExTRI2, TRRUST, SIGNOR (1 up, 3 down); PMID 19277896
- COL1A2: ExTRI2, TRRUST (1 up, 3 down); PMID 16464847, 24058639
- COMP: ExTRI2 (0 up, 3 down); PMID 17485346, 15337766, 19561124
- CORO1A: ExTRI2; PMID 16940178, 20194438
- CPT1A: ExTRI2 (0 up, 5 down); PMID 31654770, 37788309
- CRADD: ExTRI2 (0 up, 2 down); PMID 25360218
- CREB1: ExTRI2; PMID 20498639
- CREBBP: ExTRI2; PMID 12370815
- CRH: ExTRI2 (4 up, 3 down); PMID 21463644, 23671328, 26307012, 30642670
- CTCF: ExTRI2; PMID 24558376
- CTNNB1: ExTRI2 (1 up, 2 down); PMID 25445594, 27903773, 32355204, 33516884, 21423190
- CXCL1: ExTRI2; PMID 35265209
- CXCL13: ExTRI2; PMID 34762123
- CXCL3: ExTRI2 (0 up, 3 down); PMID 35265209, 25606026
- CXCL8 (C-X-C motif chemokine ligand 8): ExTRI2, TRRUST (4 up, 3 down); PMID 11564889, 33539818, 16306601, 29050320, 28779562, 16116170, 26123998, 25239884 and 2 more
- CXCR1: ExTRI2; PMID 29313809
- CXCR4: ExTRI2; PMID 20613717
- CYP1A1: ExTRI2 (2 up, 5 down); PMID 17707923, 17682057, 27830268, 17652329, 14625279
- CYP2B6 (cytochrome P450 family 2 subfamily B member 6): ExTRI2 (0 up, 2 down); PMID 20516253
- CYP2C8: ExTRI2; PMID 36191460
- CYP2C9 (cytochrome P450 family 2 subfamily C member 9): ExTRI2; PMID 33515198
- CYP2D6 (cytochrome P450 family 2 subfamily D member 6 (gene/pseudogene)): ExTRI2 (0 up, 2 down); PMID 22355045, 29175413
- CYP4F2: ExTRI2; PMID 36191460
- CYP51A1: ExTRI2; PMID 28658622
- DAB2IP: ExTRI2; PMID 26336990
- DCTN6: ExTRI2 (0 up, 3 down); PMID 12032080, 22496786, 26770362, 36230720
- DEGS1: ExTRI2; PMID 33052246
- DHFR: ExTRI2; PMID 12788094
- DKK4: ExTRI2 (0 up, 2 down); PMID 28450117
- DNMT3A: ExTRI2; PMID 28393842
- DOT1L: ExTRI2; PMID 36425063
- DPT: ExTRI2; PMID 19561124
- DUSP1: ExTRI2 (0 up, 4 down); PMID 25593344
- DUSP2: ExTRI2; PMID 35689852
- E2F1: ExTRI2, TRRUST (0 up, 5 down); PMID 9724731, 14637159, 24344198, 16914062
- EEF2: ExTRI2 (0 up, 3 down); PMID 37689331, 33526073, 36581861
- EGFR: ExTRI2, TRRUST (1 up, 2 down); PMID 22025675, 25884486
- EGR1: ExTRI2, TRRUST, SIGNOR (1 up, 8 down); PMID 21983014, 30776024, 24098051, 25122760, 26812044
- EGR2: ExTRI2 (1 up, 3 down); PMID 33505958, 32491927, 27260837
- EIF2AK1: ExTRI2, TRRUST (0 up, 2 down); PMID 19133234
- ELK1: ExTRI2; PMID 11283259
- ELOVL4 (ELOVL fatty acid elongase 4): ExTRI2; PMID 34333551
- EPAS1: ExTRI2 (0 up, 3 down); PMID 36790503, 29784889
- EPCAM: ExTRI2, TRRUST; PMID 20940408, 25893293, 25855382
- ERBB2: ExTRI2; PMID 23421821
- EREG: ExTRI2 (1 up, 2 down); PMID 17172825, 22056872, 15746193
- ESR1: ExTRI2, TRRUST, SIGNOR (3 up, 12 down); PMID 18316616, 20101232, 23242655, 21655924, 14506733, 25801958, 15746193, 20946668 and 5 more
- ESRRA: ExTRI2; PMID 20400511
- EYA4: ExTRI2; PMID 27231175
- F10: ExTRI2; PMID 18826387
- F2: ExTRI2 (1 up, 4 down); PMID 20062917, 17046833, 18826387, 27899589
- F5: ExTRI2; PMID 20062917
- FABP4: ExTRI2; PMID 35198079
- FAS (Fas cell surface death receptor): ExTRI2 (3 up, 2 down); PMID 27272793, 22517765
- FBLN1: ExTRI2; PMID 23027620
- FBP1: ExTRI2; PMID 28262837
- FGF21: ExTRI2 (0 up, 3 down); PMID 36542845
- FGF4: ExTRI2; PMID 21321941
- FLG: ExTRI2 (0 up, 4 down); PMID 36067301
- FN1: ExTRI2 (1 up, 1 down); PMID 31028173, 21311748, 30592280
- FOLH1 (folate hydrolase 1): ExTRI2 (0 up, 2 down); PMID 29448109
- FOS: ExTRI2, TRRUST (1 up, 5 down); PMID 17056544, 18632938, 16651408, 19729656
- FOXA2: ExTRI2; PMID 32430053, 24190971
- FOXD3: ExTRI2; PMID 19666576
- FOXM1: ExTRI2; PMID 18622015, 30792230
- FOXO3: ExTRI2 (0 up, 2 down); PMID 28683591, 23223453
- FSHR: ExTRI2, SIGNOR (0 up, 4 down); PMID 23086931
- FUNDC1: ExTRI2; PMID 37266748
- FZD10: ExTRI2; PMID 25406648
- G6PC1: ExTRI2; PMID 25043739
- GAD1: ExTRI2, TRRUST, SIGNOR (0 up, 7 down); PMID 19029285, 26812044, 27733539, 22457755
- GAD2: ExTRI2; PMID 27733539
- GADD45A (growth arrest and DNA damage inducible alpha): ExTRI2 (1 up, 1 down); PMID 23939379, 20385560
- GATA4: ExTRI2 (1 up, 1 down); PMID 32019948, 18851995
- GDF15: ExTRI2; PMID 34117368
- GIP: ExTRI2; PMID 19582394
- GLA: ExTRI2; PMID 25550698
- GLI1: ExTRI2 (1 up, 2 down); PMID 36842643, 31685809, 29093271
- GRIA2: ExTRI2; PMID 22262897
- GRIK2: ExTRI2; PMID 27733539
- GRIK3: ExTRI2; PMID 27733539
- GSK3B: ExTRI2 (0 up, 2 down); PMID 19398579
- GSN: ExTRI2 (0 up, 2 down); PMID 14731134
- GSTP1: ExTRI2; PMID 21622623
- H19: ExTRI2; PMID 28328238
- HAMP: ExTRI2 (0 up, 4 down); PMID 29113455
- HBB: ExTRI2 (0 up, 2 down); PMID 15998736, 19114560
- HBEGF: ExTRI2; PMID 30285805
- HBG1: ExTRI2 (0 up, 6 down); PMID 25808664, 22689669, 16849648, 19114560, 26940952
- HDAC2: ExTRI2 (1 up, 5 down); PMID 19822520, 12032080, 18501342, 28796285, 33187090, 25606026
- HDAC3: ExTRI2 (0 up, 2 down); PMID 12032080, 18501342
- HDAC6: ExTRI2; PMID 27422033
- HEPH (hephaestin): ExTRI2; PMID 28819251
- HES1: ExTRI2, SIGNOR (0 up, 4 down); PMID 18762022, 33669024, 28028172
- HES6: ExTRI2; PMID 33669024
- HIF1A: ExTRI2 (2 up, 2 down); PMID 18362831, 17343577, 27714131, 30500418, 31367258, 19046997, 23217559, 21982637
- HK2: ExTRI2; PMID 33052246
- HLA-DRA: ExTRI2, TRRUST (0 up, 2 down); PMID 11533238
- HMGCS2: ExTRI2; PMID 12626711
- HMOX1: ExTRI2; PMID 20385560
- HNF4A: ExTRI2 (1 up, 2 down); PMID 15537647, 21108932
- HOXD3 (homeobox D3): ExTRI2; PMID 32557953
- HP: ExTRI2 (0 up, 3 down); PMID 17910034
- HSF1: ExTRI2; PMID 25688804
- HSPA5: ExTRI2, TRRUST, SIGNOR (0 up, 6 down); PMID 19417144, 24622883
- HSPB7: ExTRI2 (1 up, 2 down); PMID 35652621
- ID4: ExTRI2; PMID 17640524
- IDE: ExTRI2; PMID 26376806
- IFNB1: ExTRI2 (0 up, 6 down); PMID 27425624, 16581785, 27267461, 36070294, 24086750, 31862129
- IGF1: ExTRI2 (0 up, 2 down); PMID 32546700
- IGF1R: ExTRI2 (0 up, 3 down); PMID 17600529, 20633551, 29028222
- IGFBP3: ExTRI2, TRRUST (4 up, 3 down); PMID 12200149, 18948152
- IL10: ExTRI2 (1 up, 5 down); PMID 22266280, 34488930, 36311721, 27222343
- IL12B: ExTRI2; PMID 15869883, 20360311, 33820818
- IL17RE: ExTRI2; PMID 29313809
- IL1A: ExTRI2 (0 up, 2 down); PMID 17906119
- IL1B: ExTRI2; PMID 36120375, 37745794
- IL2 (interleukin 2): ExTRI2, TRRUST (3 up, 8 down); PMID 17056544, 18606456, 19181930, 33183881, 25785643, 15713622, 26235576, 21976679 and 2 more
- IL4 (interleukin 4): ExTRI2; PMID 20702731, 31520700
- IL6: ExTRI2 (3 up, 4 down); PMID 24550390, 31810605, 20360311, 34624666, 31883829, 20511231, 35222229, 31271872
- IL7R: ExTRI2; PMID 18390712
- IL9: ExTRI2; PMID 31932499, 34087410, 35440172
- INA: ExTRI2; PMID 19457133
- INPP5D: ExTRI2; PMID 30024617
- ITGAL: ExTRI2; PMID 20223637
- JUN: ExTRI2 (1 up, 1 down); PMID 16611996, 15994313
- KCNK2: ExTRI2 (1 up, 2 down); PMID 25683610, 36311721, 25778785
- KDM5B: ExTRI2; PMID 26655717
- KDR: ExTRI2; PMID 27487811
- KL: ExTRI2; PMID 34274652
- KLF10: ExTRI2; PMID 35504885
- KLF13: ExTRI2; PMID 11477107
- KLF17: ExTRI2; PMID 27107895
- KLF2: ExTRI2; PMID 34551306
- KLF4 (KLF transcription factor 4): ExTRI2, TRRUST (1 up, 3 down); PMID 15051827, 33414424, 25341045
- KLF5 (KLF transcription factor 5): ExTRI2 (0 up, 3 down); PMID 15668237, 33981482
- KLF6: ExTRI2 (0 up, 2 down); PMID 32113161
- KLK3: SIGNOR (0 up, 3 down); PMID 11994312
- KMT2A: ExTRI2; PMID 12829790
- KNG1: ExTRI2; PMID 25606026
- KRAS: ExTRI2; PMID 33202255
- LGALS1: ExTRI2; PMID 19407817, 28944862
- LGALS4: ExTRI2; PMID 24369345
- LHCGR: ExTRI2 (2 up, 1 down); PMID 18372343, 12943729
